YDL211C (SGD:S000002370)
GO-CAM causal activity model. Organism: Saccharomyces cerevisiae S288C.

Annotated activities:
- YDL211C has no recorded molecular function [GO_REF:0000015]
- YDL211C has no recorded biological process [GO_REF:0000015]
Other statements:
- YDL211C (located in fungal-type vacuole) [PMID 14562095]